MNXR203159: reaction in the MetaNetX namespace

Reaction: acetyl-CoA + isomeliandiol = 21-O-acetyl-isomeliandiol + CoA
Mass and charge balanced.

The same reaction in each source database:
- Rhea 80303: isomeliandiol + acetyl-CoA = 21-O-acetyl-isomeliandiol + CoA
